norwogonin
Mus musculus, Comparative Toxicogenomics Database, MeSH C055505

Norwogonin analog results in decreased expression of protein:
- Lep, Rbp4, Tnf (PMID 30445784)

Norwogonin results in decreased expression of protein:
- Lep, Rbp4, Tnf (PMID 30445784)

Norwogonin analog results in increased expression of protein:
- Adipoq, Cebpa (PMID 30445784)

Norwogonin results in increased expression of protein:
- Adipoq, Cebpa (PMID 30445784)

Effects on cell and tissue processes:
- norwogonin analog results in increased glucose import, in 3T3-L1 Cells, Adipocytes (PMID 30445784)
- norwogonin results in increased glucose import, in 3T3-L1 Cells, Adipocytes (PMID 28854906, 30445784)
- [norwogonin results in increased glucose import] which results in increased import of 2-(N-(7-nitrobenz-2-oxa-1,3-diazol-4-yl)amino)-2-deoxyglucose, in 3T3-L1 Cells, Adipocytes (PMID 28854906)
- norwogonin analog results in increased lipid droplet formation, in 3T3-L1 Cells, Adipocytes (PMID 30445784)
- norwogonin results in increased lipid droplet formation, in 3T3-L1 Cells, Adipocytes (PMID 30445784)
